MNXR146915: Acyl-CoA:oxygen 2-oxidoreductase

Reaction: trans-2-Enoyl-CoA (MNXM728530) + H2O2 (MNXM732620) = Acyl-CoA (MNXM729261) + O2 (MNXM735438)
Not balanced or not checked.
Compounds:
- trans-2-Enoyl-CoA (MNXM728530; seedM:cpd11722), C24H33N7O17P3S*, charge -4, SMILES [*]/C=C/C(=O)SCCNC(=O)CCNC(=O)[C@H](O)C(C)(C)COP(=O)([O-])OP(=O)([O-])OC[C@H]1O[C@@H](N2C=NC3=C(N)N=CN=C32)[C@H](O)[C@@H]1OP(=O)([O-])[O-]
- H2O2 (MNXM732620; chebi:16240), H2O2, charge 0, SMILES [H]OO[H]
- Acyl-CoA (MNXM729261; seedM:cpd11611), C22H31N7O17P3S*, charge -4, SMILES [*]C(=O)SCCNC(=O)CCNC(=O)[C@H](O)C(C)(C)COP(=O)([O-])OP(=O)([O-])OC[C@H]1O[C@@H](N2C=NC3=C(N)N=CN=C32)[C@H](O)[C@@H]1OP(=O)([O-])[O-]
- O2 (MNXM735438; chebi:15379), O2, charge 0, SMILES O=O
EC numbers: 1.3.3.6 (acyl-CoA oxidase)

The same reaction in each source database:
- ModelSEED rxn05828 (Acyl-CoA:oxygen 2-oxidoreductase; R00388): O2 + Acyl-CoA = H2O2 + trans-2-Enoyl-CoA
